Regulon: Amir_6997 regulon
Species: Actinosynnema mirum DSM 43827
Database: RegPrecise 3
Regulator family: GntR/Others
Regulator locus tag: Amir_6997
Regulog: Amir_6997 - Frankineae/Propionibacterineae/Pseudonocardiaceae
Regulator type: Transcription factor
Size: 7 genes in 4 operons
Method: comparative genomics reconstruction; positions are relative to the first gene's start codon

Regulated operons:
- Amir_6996. Site: GATTGTTCAACAACC at -134 (score 5.5). Genes: Amir_6996: putative secreted protein.
- Amir_6997. Site: GGTTGTTGAACAATC at -58 (score 5.5). Genes: Amir_6997: Transcriptional regulator, GntR family.
- alhA-Amir_6833-alhB. Site: GGTTGTTGAACAATC at -58 (score 5.5). Genes: alhA (Amir_6832): Putative allophanate hydrolase 2, subunit 1 (EC 3.5.1.54); Amir_6833: hypothetical protein; alhB (Amir_6834): Putative allophanate hydrolase 2, subunit 2 (EC 3.5.1.54).
- COG2814-COG4336. Site: GATTGTTCAACAATC at -61 (score 5.8). Genes: COG2814 (Amir_5734): Major facilitator superfamily transporter; COG4336 (Amir_5735): hypothetical protein possibly connected to lactam utilization and allophanate hydrolase.
